Curated lipid reactions of one Bos taurus enzyme (SwissLipids):

1. GDP-beta-L-fucose + β-D-galactosyl-(1→3)-β-D-galactosaminyl-(1→4)-[ α-N-acetylneuraminosyl-(2→3)]-β-D-galactosyl-(1→4)-β-D-glucosyl-(1↔1ʼ)-ceramide => alpha-L-fucosyl-(1->2)-beta-D-galactosyl-(1->3)-beta-D-N-acetylgalactosaminyl-(1->4)-[alpha-N-acetylneuraminosyl-(2->3)]-beta-D-galactosyl-(1->4)-beta-D-glucosyl-(11')-ceramide + GDP + H+ (RHEA:48293)

Together, these records describe FUT2 (Galactoside alpha-(1,2)-fucosyltransferase 2, Q28113), Bos taurus.